Relations of Homo sapiens UGT2B11 in HumanCyc, through Pathway Commons
Pathway Commons derived these pairs by rule from the database's reactions. Any PMIDs belong to those reactions, and may not test the pair.

UGT2B11 catalyses a step that follows the step catalysed by CYP2G1P [PMID 1352209, 2249376, 2362266, 3557628, 8301571, 13872096 and 1 more]; SLC35D1 [PMID 1339448, 1352209, 2229315, 2249376, 2627761, 3090812 and 20 more]; UGDH [PMID 1352209, 2249376, 8301571, 12433823, 14570768, 14680362].
UGT2B11 catalyses a step that precedes the step catalysed by NME1 [PMID 1352209, 2249376, 8301571, 9924799, 12433823, 14570768 and 1 more]; NME2 [PMID 1352209, 2249376, 8301571, 9924799, 12433823, 14570768 and 1 more]; NME2P1 [PMID 1352209, 2249376, 8301571, 12433823, 14570768, 14680362]; NME3 [PMID 1352209, 2249376, 8301571, 12433823, 14570768, 14680362]; NME4 [PMID 1352209, 2249376, 8301571, 9098850, 12433823, 14570768 and 1 more]; NME5 [PMID 1352209, 2249376, 8301571, 12433823, 14570768, 14680362]; NME6 [PMID 1352209, 2249376, 8301571, 12433823, 14570768, 14680362]; NME7 [PMID 1352209, 2249376, 8301571, 12433823, 14570768, 14680362]; RRM1 [PMID 1352209, 2249376, 8301571, 12433823, 14570768, 14680362 and 1 more]; RRM2 [PMID 1352209, 2249376, 8301571, 12433823, 14570768, 14680362 and 1 more]; RRM2B [PMID 1352209, 2249376, 8301571, 12433823, 14570768, 14680362].
UGT2B11 controls consumption of (-)-cotinine [PMID 12433823, 14570768]; trans-3-hydroxycotinine [PMID 1352209, 2249376, 8301571, 14680362].